Pathway figure: Ferroptosis signaling pathway
Paper: Relationship between programmed cell death and targeted therapy for thyroid cancer in patients with a poor prognosis: an update. Yuejia Zhao, et al. Discov Oncol. 2025 Dec;16(NA). PMC11790539, F5
Candidate Homo sapiens genes, from OCR of the figure and alias matching: SLC7A11, ETV4, GPX4, MIR1231

Caption: The ferroptosis signaling pathway. E26 transformation-specific variant 4 (ETV4) downregulation can lead to SLC7A11 downregulation and increase glutathione levels. This process ultimately induces ferroptosis in thyroid cancer cells. Diaryl ether derivative, 16 induces ferroptosis in thyroid cancer cells by suppressing glutathione peroxidase 4 (GPX4), ultimately suppressing thyroid carcinogenesis. CircKIF4A enhances GPX4 activity and suppresses lipid peroxidation through the circKIF4A/miR-1231/GPX4 axis, thereby inhibiting ferroptosis and promoting thyroid carcinogenesis
